Curated chemical-gene interactions, Comparative Toxicogenomics Database (part 13 of 21)
Organism: Homo sapiens

- [manganese chloride results in increased abundance of the compound] which results in decreased expression of PARP2 mRNA (PMID 39836092)
- [[sodium arsenite results in increased abundance of Arsenic] co-treated with [manganese chloride results in increased abundance of the compound]] results in decreased expression of PARP2 mRNA (PMID 39836092)
- [manganese chloride results in increased abundance of the compound] which results in decreased expression of PARP6 mRNA (PMID 39836092)
- [[sodium arsenite results in increased abundance of Arsenic] co-treated with [manganese chloride results in increased abundance of the compound]] results in decreased expression of PARP8 mRNA (PMID 39836092)
- [manganese chloride results in increased abundance of the compound] which results in decreased expression of PASK mRNA (PMID 39836092)
- [[sodium arsenite results in increased abundance of Arsenic] co-treated with [manganese chloride results in increased abundance of the compound]] results in decreased expression of PAXIP1 mRNA (PMID 39836092)
- [manganese chloride results in increased abundance of the compound] which results in decreased expression of PAXX mRNA (PMID 39836092)
- [[sodium arsenite results in increased abundance of Arsenic] co-treated with [manganese chloride results in increased abundance of the compound]] results in decreased expression of PAXX mRNA (PMID 39836092)
- [[sodium arsenite results in increased abundance of Arsenic] co-treated with [manganese chloride results in increased abundance of the compound]] results in decreased expression of PBX1 mRNA (PMID 39836092)
- [[sodium arsenite results in increased abundance of Arsenic] co-treated with [manganese chloride results in increased abundance of the compound]] results in decreased expression of PBXIP1 mRNA (PMID 39836092)
- [[sodium arsenite results in increased abundance of Arsenic] co-treated with [manganese chloride results in increased abundance of the compound]] results in increased expression of PCBD1 mRNA (PMID 39836092)
- [[sodium arsenite results in increased abundance of Arsenic] co-treated with [manganese chloride results in increased abundance of the compound]] results in decreased expression of PCCA mRNA (PMID 39836092)
- [[sodium arsenite results in increased abundance of Arsenic] co-treated with [manganese chloride results in increased abundance of the compound]] results in decreased expression of PCCB mRNA (PMID 39836092)
- [manganese chloride results in increased abundance of the compound] which results in decreased expression of PCDH10 mRNA (PMID 39836092)
- [[sodium arsenite results in increased abundance of Arsenic] co-treated with [manganese chloride results in increased abundance of the compound]] results in decreased expression of PCDH10 mRNA (PMID 39836092)
- [manganese chloride results in increased abundance of the compound] which results in increased expression of PCED1A mRNA (PMID 39836092)
- [[sodium arsenite results in increased abundance of Arsenic] co-treated with [manganese chloride results in increased abundance of the compound]] results in decreased expression of PCID2 mRNA (PMID 39836092)
- [[sodium arsenite results in increased abundance of Arsenic] co-treated with [manganese chloride results in increased abundance of the compound]] results in decreased expression of PCIF1 mRNA (PMID 39836092)
- [[sodium arsenite results in increased abundance of Arsenic] co-treated with [manganese chloride results in increased abundance of the compound]] results in decreased expression of PCMTD1 mRNA (PMID 39836092)
- [[sodium arsenite results in increased abundance of Arsenic] co-treated with [manganese chloride results in increased abundance of the compound]] results in decreased expression of PCMTD2 mRNA (PMID 39836092)
- [manganese chloride results in increased abundance of the compound] which results in increased expression of PCNP mRNA (PMID 39836092)
- [manganese chloride results in increased abundance of the compound] which results in increased expression of PCOLCE2 mRNA (PMID 39836092)
- [[sodium arsenite results in increased abundance of Arsenic] co-treated with [manganese chloride results in increased abundance of the compound]] results in increased expression of PCOLCE2 mRNA (PMID 39836092)
- [manganese chloride results in increased abundance of the compound] which results in decreased expression of PCSK6 mRNA (PMID 39836092)
- [[sodium arsenite results in increased abundance of Arsenic] co-treated with [manganese chloride results in increased abundance of the compound]] results in increased expression of PCYT1A mRNA (PMID 39836092)
- [[sodium arsenite results in increased abundance of Arsenic] co-treated with [manganese chloride results in increased abundance of the compound]] results in increased expression of PDCD1LG2 mRNA (PMID 39836092)
- [manganese chloride results in increased abundance of the compound] which results in increased expression of PDCD2 mRNA (PMID 39836092)
- [[sodium arsenite results in increased abundance of Arsenic] co-treated with [manganese chloride results in increased abundance of the compound]] results in increased expression of PDCD2 mRNA (PMID 39836092)
- [[sodium arsenite results in increased abundance of Arsenic] co-treated with [manganese chloride results in increased abundance of the compound]] results in increased expression of PDCD5 mRNA (PMID 39836092)
- [manganese chloride results in increased abundance of the compound] which results in increased expression of PDCL3 mRNA (PMID 39836092)
- [[sodium arsenite results in increased abundance of Arsenic] co-treated with [manganese chloride results in increased abundance of the compound]] results in increased expression of PDCL3 mRNA (PMID 39836092)
- [manganese chloride results in increased abundance of the compound] which results in increased expression of PDE12 mRNA (PMID 39836092)
- [[sodium arsenite results in increased abundance of Arsenic] co-treated with [manganese chloride results in increased abundance of the compound]] results in increased expression of PDE12 mRNA (PMID 39836092)
- [[sodium arsenite results in increased abundance of Arsenic] co-treated with [manganese chloride results in increased abundance of the compound]] results in decreased expression of PDE4B mRNA (PMID 39836092)
- [manganese chloride results in increased abundance of the compound] which results in decreased expression of PDE4D mRNA (PMID 39836092)
- [[sodium arsenite results in increased abundance of Arsenic] co-treated with [manganese chloride results in increased abundance of the compound]] results in decreased expression of PDE4D mRNA (PMID 39836092)
- [[sodium arsenite results in increased abundance of Arsenic] co-treated with [manganese chloride results in increased abundance of the compound]] results in decreased expression of PDE5A mRNA (PMID 39836092)
- [[sodium arsenite results in increased abundance of Arsenic] co-treated with [manganese chloride results in increased abundance of the compound]] results in decreased expression of PDGFC mRNA (PMID 39836092)
- [manganese chloride results in increased abundance of the compound] which results in decreased expression of PDGFRB mRNA (PMID 39836092)
- [[sodium arsenite results in increased abundance of Arsenic] co-treated with [manganese chloride results in increased abundance of the compound]] results in decreased expression of PDGFRB mRNA (PMID 39836092)
- [manganese chloride results in increased abundance of the compound] which results in increased expression of PDK1 mRNA (PMID 39836092)
- [[sodium arsenite results in increased abundance of Arsenic] co-treated with [manganese chloride results in increased abundance of the compound]] results in decreased expression of PDK2 mRNA (PMID 39836092)
- [manganese chloride results in increased abundance of the compound] which results in increased expression of PDP2 mRNA (PMID 39836092)
- [[sodium arsenite results in increased abundance of Arsenic] co-treated with [manganese chloride results in increased abundance of the compound]] results in increased expression of PDP2 mRNA (PMID 39836092)
- SNCA gene inhibits the reaction [PDR-1 mutant form results in increased transport of and results in increased abundance of the compound] (PMID 24452053)
- [[sodium arsenite results in increased abundance of Arsenic] co-treated with [manganese chloride results in increased abundance of the compound]] results in increased expression of PEA15 mRNA (PMID 39836092)
- [manganese chloride results in increased abundance of the compound] which results in increased expression of PELI1 mRNA (PMID 39836092)
- [[sodium arsenite results in increased abundance of Arsenic] co-treated with [manganese chloride results in increased abundance of the compound]] results in increased expression of PELI1 mRNA (PMID 39836092)
- [[sodium arsenite results in increased abundance of Arsenic] co-treated with [manganese chloride results in increased abundance of the compound]] results in decreased expression of PER3 mRNA (PMID 39836092)
- [[sodium arsenite results in increased abundance of Arsenic] co-treated with [manganese chloride results in increased abundance of the compound]] results in increased expression of PES1 mRNA (PMID 39836092)
- [manganese chloride results in increased abundance of the compound] which results in increased expression of PET100 mRNA (PMID 39836092)
- [[sodium arsenite results in increased abundance of Arsenic] co-treated with [manganese chloride results in increased abundance of the compound]] results in increased expression of PET100 mRNA (PMID 39836092)
- [[sodium arsenite results in increased abundance of Arsenic] co-treated with [manganese chloride results in increased abundance of the compound]] results in decreased expression of PEX2 mRNA (PMID 39836092)
- [manganese chloride results in increased abundance of the compound] which results in decreased expression of PFDN1 mRNA (PMID 39836092)
- [[sodium arsenite results in increased abundance of Arsenic] co-treated with [manganese chloride results in increased abundance of the compound]] results in decreased expression of PFDN1 mRNA (PMID 39836092)
- [[sodium arsenite results in increased abundance of Arsenic] co-treated with [manganese chloride results in increased abundance of the compound]] results in increased expression of PFDN4 mRNA (PMID 39836092)
- [[sodium arsenite results in increased abundance of Arsenic] co-treated with [manganese chloride results in increased abundance of the compound]] results in decreased expression of PFKL mRNA (PMID 39836092)
- [[sodium arsenite results in increased abundance of Arsenic] co-treated with [manganese chloride results in increased abundance of the compound]] results in increased expression of PFKP mRNA (PMID 39836092)
- [manganese chloride results in increased abundance of the compound] which results in decreased expression of PGAP6 mRNA (PMID 39836092)
- [[sodium arsenite results in increased abundance of Arsenic] co-treated with [manganese chloride results in increased abundance of the compound]] results in decreased expression of PGBD1 mRNA (PMID 39836092)
- [[sodium arsenite results in increased abundance of Arsenic] co-treated with [manganese chloride results in increased abundance of the compound]] results in increased expression of PGD mRNA (PMID 39836092)
- [[sodium arsenite results in increased abundance of Arsenic] co-treated with [manganese chloride results in increased abundance of the compound]] results in increased expression of PGK1 mRNA (PMID 39836092)
- [[sodium arsenite results in increased abundance of Arsenic] co-treated with [manganese chloride results in increased abundance of the compound]] results in decreased expression of PGLS mRNA (PMID 39836092)
- [[sodium arsenite results in increased abundance of Arsenic] co-treated with [manganese chloride results in increased abundance of the compound]] results in increased expression of PGM2 mRNA (PMID 39836092)
- [manganese chloride results in increased abundance of the compound] which results in increased expression of PGM2L1 mRNA (PMID 39836092)
- [[sodium arsenite results in increased abundance of Arsenic] co-treated with [manganese chloride results in increased abundance of the compound]] results in increased expression of PGM2L1 mRNA (PMID 39836092)
- [manganese chloride results in increased abundance of the compound] which results in decreased expression of PGRMC1 mRNA (PMID 39836092)
- [[sodium arsenite results in increased abundance of Arsenic] co-treated with [manganese chloride results in increased abundance of the compound]] results in decreased expression of PGRMC2 mRNA (PMID 39836092)
- [[sodium arsenite results in increased abundance of Arsenic] co-treated with [manganese chloride results in increased abundance of the compound]] results in decreased expression of PHF19 mRNA (PMID 39836092)
- [[sodium arsenite results in increased abundance of Arsenic] co-treated with [manganese chloride results in increased abundance of the compound]] results in increased expression of PHF8 mRNA (PMID 39836092)
- [manganese chloride results in increased abundance of the compound] which results in decreased expression of PHIP mRNA (PMID 39836092)
- [[sodium arsenite results in increased abundance of Arsenic] co-treated with [manganese chloride results in increased abundance of the compound]] results in decreased expression of PHLDA1 mRNA (PMID 39836092)
- [[sodium arsenite results in increased abundance of Arsenic] co-treated with [manganese chloride results in increased abundance of the compound]] results in decreased expression of PI4K2B mRNA (PMID 39836092)
- [[sodium arsenite results in increased abundance of Arsenic] co-treated with [manganese chloride results in increased abundance of the compound]] results in decreased expression of PI4KA mRNA (PMID 39836092)
- [[sodium arsenite results in increased abundance of Arsenic] co-treated with [manganese chloride results in increased abundance of the compound]] results in decreased expression of PICK1 mRNA (PMID 39836092)
- [manganese chloride results in increased abundance of the compound] which results in decreased expression of PIGO mRNA (PMID 39836092)
- [[sodium arsenite results in increased abundance of Arsenic] co-treated with [manganese chloride results in increased abundance of the compound]] results in decreased expression of PIGO mRNA (PMID 39836092)
- [manganese chloride results in increased abundance of the compound] which results in decreased expression of PIK3CB mRNA (PMID 39836092)
- [[sodium arsenite results in increased abundance of Arsenic] co-treated with [manganese chloride results in increased abundance of the compound]] results in decreased expression of PIK3CB mRNA (PMID 39836092)
- [[sodium arsenite results in increased abundance of Arsenic] co-treated with [manganese chloride results in increased abundance of the compound]] results in decreased expression of PIK3R3 mRNA (PMID 39836092)
- [[sodium arsenite results in increased abundance of Arsenic] co-treated with [manganese chloride results in increased abundance of the compound]] results in decreased expression of PILRA mRNA (PMID 39836092)
- [manganese chloride results in increased abundance of the compound] which results in increased expression of PIM2 mRNA (PMID 39836092)
- [[sodium arsenite results in increased abundance of Arsenic] co-treated with [manganese chloride results in increased abundance of the compound]] results in increased expression of PIM2 mRNA (PMID 39836092)
- [manganese chloride results in increased abundance of the compound] which results in decreased expression of PIN1 mRNA (PMID 39836092)
- [[sodium arsenite results in increased abundance of Arsenic] co-treated with [manganese chloride results in increased abundance of the compound]] results in increased expression of PIP5K1A mRNA (PMID 39836092)
- [manganese chloride results in increased abundance of the compound] which results in increased expression of PJA1 mRNA (PMID 39836092)
- [manganese chloride results in increased abundance of the compound] which results in decreased expression of PKDCC mRNA (PMID 39836092)
- [[sodium arsenite results in increased abundance of Arsenic] co-treated with [manganese chloride results in increased abundance of the compound]] results in decreased expression of PKDCC mRNA (PMID 39836092)
- [[sodium arsenite results in increased abundance of Arsenic] co-treated with [manganese chloride results in increased abundance of the compound]] results in decreased expression of PKIG mRNA (PMID 39836092)
- [[sodium arsenite results in increased abundance of Arsenic] co-treated with [manganese chloride results in increased abundance of the compound]] results in decreased expression of PKP2 mRNA (PMID 39836092)
- [[sodium arsenite results in increased abundance of Arsenic] co-treated with [manganese chloride results in increased abundance of the compound]] results in decreased expression of PLAC8 mRNA (PMID 39836092)
- [[sodium arsenite results in increased abundance of Arsenic] co-treated with [manganese chloride results in increased abundance of the compound]] results in decreased expression of PLAT mRNA (PMID 39836092)
- [[sodium arsenite results in increased abundance of Arsenic] co-treated with [manganese chloride results in increased abundance of the compound]] results in decreased expression of PLAU mRNA (PMID 39836092)
- [[sodium arsenite results in increased abundance of Arsenic] co-treated with [manganese chloride results in increased abundance of the compound]] results in increased expression of PLAUR mRNA (PMID 39836092)
- [[sodium arsenite results in increased abundance of Arsenic] co-treated with [manganese chloride results in increased abundance of the compound]] results in decreased expression of PLCB3 mRNA (PMID 39836092)
- [[sodium arsenite results in increased abundance of Arsenic] co-treated with [manganese chloride results in increased abundance of the compound]] results in decreased expression of PLCE1 mRNA (PMID 39836092)
- [[sodium arsenite results in increased abundance of Arsenic] co-treated with [manganese chloride results in increased abundance of the compound]] results in decreased expression of PLD1 mRNA (PMID 39836092)
- [manganese chloride results in increased abundance of the compound] which results in decreased expression of PLEKHA6 mRNA (PMID 39836092)
- [[sodium arsenite results in increased abundance of Arsenic] co-treated with [manganese chloride results in increased abundance of the compound]] results in decreased expression of PLEKHA6 mRNA (PMID 39836092)
- [manganese chloride results in increased abundance of the compound] which results in increased expression of PLEKHA8P1 mRNA (PMID 39836092)
- [[sodium arsenite results in increased abundance of Arsenic] co-treated with [manganese chloride results in increased abundance of the compound]] results in increased expression of PLEKHA8P1 mRNA (PMID 39836092)
- [[sodium arsenite results in increased abundance of Arsenic] co-treated with [manganese chloride results in increased abundance of the compound]] results in increased expression of PLEKHB2 mRNA (PMID 39836092)
- [manganese chloride results in increased abundance of the compound] which results in increased expression of PLEKHG4B mRNA (PMID 39836092)
- [[sodium arsenite results in increased abundance of Arsenic] co-treated with [manganese chloride results in increased abundance of the compound]] results in decreased expression of PLEKHH1 mRNA (PMID 39836092)
- [[sodium arsenite results in increased abundance of Arsenic] co-treated with [manganese chloride results in increased abundance of the compound]] results in decreased expression of PLEKHO1 mRNA (PMID 39836092)
- [manganese chloride results in increased abundance of the compound] which results in increased expression of PLGRKT mRNA (PMID 39836092)
- [[sodium arsenite results in increased abundance of Arsenic] co-treated with [manganese chloride results in increased abundance of the compound]] results in decreased expression of PLK4 mRNA (PMID 39836092)
- [[sodium arsenite results in increased abundance of Arsenic] co-treated with [manganese chloride results in increased abundance of the compound]] results in decreased expression of PLPP3 mRNA (PMID 39836092)
- [[sodium arsenite results in increased abundance of Arsenic] co-treated with [manganese chloride results in increased abundance of the compound]] results in increased expression of PLPP5 mRNA (PMID 39836092)
- [[sodium arsenite results in increased abundance of Arsenic] co-treated with [manganese chloride results in increased abundance of the compound]] results in increased expression of PLPPR2 mRNA (PMID 39836092)
- [[sodium arsenite results in increased abundance of Arsenic] co-treated with [manganese chloride results in increased abundance of the compound]] results in decreased expression of PLXNB2 mRNA (PMID 39836092)
- [manganese chloride results in increased abundance of the compound] which results in decreased expression of PLXND1 mRNA (PMID 39836092)
- [[sodium arsenite results in increased abundance of Arsenic] co-treated with [manganese chloride results in increased abundance of the compound]] results in decreased expression of PLXND1 mRNA (PMID 39836092)
- [[sodium arsenite results in increased abundance of Arsenic] co-treated with [manganese chloride results in increased abundance of the compound]] results in decreased expression of PNKP mRNA (PMID 39836092)
- [[sodium arsenite results in increased abundance of Arsenic] co-treated with [manganese chloride results in increased abundance of the compound]] results in increased expression of PNO1 mRNA (PMID 39836092)
- [[sodium arsenite results in increased abundance of Arsenic] co-treated with [manganese chloride results in increased abundance of the compound]] results in increased expression of PNP mRNA (PMID 39836092)
- [manganese chloride results in increased abundance of the compound] which results in increased expression of PNPLA8 mRNA (PMID 39836092)
- [manganese chloride results in increased abundance of the compound] which results in increased expression of PNPO mRNA (PMID 39836092)
- [manganese chloride results in increased abundance of the compound] which results in increased expression of PNPT1 mRNA (PMID 39836092)
- [[sodium arsenite results in increased abundance of Arsenic] co-treated with [manganese chloride results in increased abundance of the compound]] results in increased expression of PNPT1 mRNA (PMID 39836092)
- [[sodium arsenite results in increased abundance of Arsenic] co-treated with [manganese chloride results in increased abundance of the compound]] results in decreased expression of POC1A mRNA (PMID 39836092)
- [[sodium arsenite results in increased abundance of Arsenic] co-treated with [manganese chloride results in increased abundance of the compound]] results in decreased expression of PODXL mRNA (PMID 39836092)
- [manganese chloride results in increased abundance of the compound] which results in increased expression of POGLUT1 mRNA (PMID 39836092)
- [[sodium arsenite results in increased abundance of Arsenic] co-treated with [manganese chloride results in increased abundance of the compound]] results in increased expression of POGLUT1 mRNA (PMID 39836092)
- [[sodium arsenite results in increased abundance of Arsenic] co-treated with [manganese chloride results in increased abundance of the compound]] results in decreased expression of POLA1 mRNA (PMID 39836092)
- [manganese chloride results in increased abundance of the compound] which results in increased expression of POLD3 mRNA (PMID 39836092)
- [manganese chloride results in increased abundance of the compound] which results in decreased expression of POLE mRNA (PMID 39836092)
- [[sodium arsenite results in increased abundance of Arsenic] co-treated with [manganese chloride results in increased abundance of the compound]] results in increased expression of POLE3 mRNA (PMID 39836092)
- [[sodium arsenite results in increased abundance of Arsenic] co-treated with [manganese chloride results in increased abundance of the compound]] results in decreased expression of POLH mRNA (PMID 39836092)
- [manganese chloride results in increased abundance of the compound] which results in decreased expression of POLQ mRNA (PMID 39836092)
- [[sodium arsenite results in increased abundance of Arsenic] co-treated with [manganese chloride results in increased abundance of the compound]] results in increased expression of POLR1F mRNA (PMID 39836092)
- [[sodium arsenite results in increased abundance of Arsenic] co-treated with [manganese chloride results in increased abundance of the compound]] results in increased expression of POLR1G mRNA (PMID 39836092)
- [[sodium arsenite results in increased abundance of Arsenic] co-treated with [manganese chloride results in increased abundance of the compound]] results in increased expression of POLR1H mRNA (PMID 39836092)
- [manganese chloride results in increased abundance of the compound] which results in decreased expression of POLR2A mRNA (PMID 39836092)
- [[sodium arsenite results in increased abundance of Arsenic] co-treated with [manganese chloride results in increased abundance of the compound]] results in increased expression of POLR2C mRNA (PMID 39836092)
- [manganese chloride results in increased abundance of the compound] which results in decreased expression of POLR2L mRNA (PMID 39836092)
- [[sodium arsenite results in increased abundance of Arsenic] co-treated with [manganese chloride results in increased abundance of the compound]] results in increased expression of POLR3D mRNA (PMID 39836092)
- [[sodium arsenite results in increased abundance of Arsenic] co-treated with [manganese chloride results in increased abundance of the compound]] results in increased expression of POLR3E mRNA (PMID 39836092)
- [[sodium arsenite results in increased abundance of Arsenic] co-treated with [manganese chloride results in increased abundance of the compound]] results in increased expression of POLR3F mRNA (PMID 39836092)
- [manganese chloride results in increased abundance of the compound] which results in increased expression of POLR3G mRNA (PMID 39836092)
- [[sodium arsenite results in increased abundance of Arsenic] co-treated with [manganese chloride results in increased abundance of the compound]] results in increased expression of POLR3G mRNA (PMID 39836092)
- [manganese chloride results in increased abundance of the compound] which results in increased expression of POMGNT2 mRNA (PMID 39836092)
- [[sodium arsenite results in increased abundance of Arsenic] co-treated with [manganese chloride results in increased abundance of the compound]] results in increased expression of POMP mRNA (PMID 39836092)
- [manganese chloride results in increased abundance of the compound] which results in decreased expression of POMT1 mRNA (PMID 39836092)
- [[sodium arsenite results in increased abundance of Arsenic] co-treated with [manganese chloride results in increased abundance of the compound]] results in decreased expression of POMT1 mRNA (PMID 39836092)
- [[sodium arsenite results in increased abundance of Arsenic] co-treated with [manganese chloride results in increased abundance of the compound]] results in increased expression of POP1 mRNA (PMID 39836092)
- [[sodium arsenite results in increased abundance of Arsenic] co-treated with [manganese chloride results in increased abundance of the compound]] results in increased expression of POP4 mRNA (PMID 39836092)
- [[sodium arsenite results in increased abundance of Arsenic] co-treated with [manganese chloride results in increased abundance of the compound]] results in increased expression of POPDC1 mRNA (PMID 39836092)
- [manganese chloride results in increased abundance of the compound] which results in increased expression of POPDC3 mRNA (PMID 39836092)
- [[sodium arsenite results in increased abundance of Arsenic] co-treated with [manganese chloride results in increased abundance of the compound]] results in increased expression of POPDC3 mRNA (PMID 39836092)
- [[sodium arsenite results in increased abundance of Arsenic] co-treated with [manganese chloride results in increased abundance of the compound]] results in decreased expression of POSTN mRNA (PMID 39836092)
- [[sodium arsenite results in increased abundance of Arsenic] co-treated with [manganese chloride results in increased abundance of the compound]] results in increased expression of PPA1 mRNA (PMID 39836092)
- [[sodium arsenite results in increased abundance of Arsenic] co-treated with [manganese chloride results in increased abundance of the compound]] results in increased expression of PPID mRNA (PMID 39836092)
- [[sodium arsenite results in increased abundance of Arsenic] co-treated with [manganese chloride results in increased abundance of the compound]] results in increased expression of PPIF mRNA (PMID 39836092)
- [[sodium arsenite results in increased abundance of Arsenic] co-treated with [manganese chloride results in increased abundance of the compound]] results in decreased expression of PPIL3 mRNA (PMID 39836092)
- [manganese chloride results in increased abundance of the compound] which results in increased expression of PPIL4 mRNA (PMID 39836092)
- [[sodium arsenite results in increased abundance of Arsenic] co-treated with [manganese chloride results in increased abundance of the compound]] results in increased expression of PPIP5K2 mRNA (PMID 39836092)
- [manganese chloride results in increased abundance of the compound] which results in decreased expression of PPM1B mRNA (PMID 39836092)
- [[sodium arsenite results in increased abundance of Arsenic] co-treated with [manganese chloride results in increased abundance of the compound]] results in decreased expression of PPM1B mRNA (PMID 39836092)

Compound: Manganese (MeSH D008345)
